# probable glutathione S-transferase (PA1655)

Organism: Pseudomonas aeruginosa PAO1
Location: Cytoplasmic
Specific function: protein binding

## Gene Ontology
Function: protein binding